1-(9Z,12Z-octadecadienoyl)-2-(9Z,12Z,15Z-octadecatrienoyl)-sn-glycero-3-phosphoethanolamine (cpd25147) in ModelSEED biochemistry

formula C41H72NO8P, charge 0, mass 751.0; SMILES CC/C=C\C/C=C\C/C=C\CCCCCCCC(=O)O[C@H](COC(=O)CCCCCCC/C=C\C/C=C\CCCCC)COP(=O)([O-])OCC[NH3+]; InChIKey ZOXULAUECYWFFP-PDLBZXEASA-N

Synonyms: 1-18:2-2-18:3-phosphatidylethanolamine; 18:2-18:3-PE; phosphatidylethanolamine (1-18:2-2-18:3)

MetaCyc CPD-8296

Formed in:
- H2O [inside] + ATP [inside] + 1-(9Z,12Z-octadecadienoyl)-2-(9Z,12Z,15Z-octadecatrienoyl)-sn-glycero-3-phosphoethanolamine [inside] => ADP [inside] + Phosphate [inside] + H+ [inside] + 1-(9Z,12Z-octadecadienoyl)-2-(9Z,12Z,15Z-octadecatrienoyl)-sn-glycero-3-phosphoethanolamine [outside] (rxn18255, EC 3.6.3.1)
Consumed in:
- L-Serine + 1-(9Z,12Z-octadecadienoyl)-2-(9Z,12Z,15Z-octadecatrienoyl)-sn-glycero-3-phosphoethanolamine <=> Aminoethanol + 1-(9Z,12Z-octadecadienoyl)-2-(9Z,12Z,15Z-octadecatrienoyl)-sn-glycero-3-phosphoserine (rxn37852)